# Gluconeogenesis
Type: phenotype
Organism: Homo sapiens
Identifier: SIGNOR-PH35

Curated causal relations that act on it:
3,3',5'-triiodothyronine (small molecule) up-regulates Gluconeogenesis (phenotype) (indirect).
  Evidence (PMID 24692351; Homo sapiens, liver): It has been previously established that T3 stimulates gluconeogenesis, especially in the hyperthyroid state, and that hypothyroidism is associated with reduced gluconeogenesis.

DBP (D site-binding protein) up-regulates Gluconeogenesis (phenotype) (indirect).
  Evidence (PMID 21633182; Homo sapiens): In addition to NHRs, Dbp, a known clock target gene, regulates expression of key metabolic genes involved in gluconeogenesis and lipogenesis (60). Because DBP levels change 100-fold in response to CLOCK/BMAL1 activation, it is conceivable that DBP generates circadian oscillation in metabolic processes such as gluconeogenesis.

PPARGC1A (Peroxisome proliferator-activated receptor gamma coactivator 1-alpha) up-regulates Gluconeogenesis (phenotype) (indirect).
  Evidence (PMID 20640476; Homo sapiens): However, in contrast to the role of AMPK, most reports to date indicate that PGC-1a induces gluconeogenesis